Pathway figure: Two pathways that promote axon formation by regulating SAD activity or SAD protein levels
Paper: The Tsc1–Tsc2 complex influences neuronal polarity by modulating TORC1 activity and SAD levels. Jill Wildonger, et al. Genes Dev. 2008 Sep 15;22(18):2447-2453. PMC2749676, F1

Caption: Two pathways that promote axon formation by regulating SAD activity or SAD protein levels. Prior studies revealed that SAD activity is positively regulated by LKB1, which is activated in response to extracellular signals such as BDNF (; ). In a new report published in this issue of Genes & Development, present evidence for a parallel pathway, regulated by the Tsc1–Tsc2 complex and TORC1, which modulates SAD protein levels. This new work suggests that local protein synthesis in the nascent axon is critical for neurons to polarize.
